MNXR103816: RE3165

Reaction: 3-oxo-(10Z,13Z,16Z)-docosatrienoyl-CoA (MNXM1102112) + CO2 (MNXM13) + CoA (MNXM727276) = (8Z,11Z,14Z)-eicosatrienoyl-CoA (MNXM1104037) + malonyl-CoA (MNXM1106093) + H(+) (MNXM1)
Mass and charge balanced.
Compounds:
- 3-oxo-(10Z,13Z,16Z)-docosatrienoyl-CoA (MNXM1102112; chebi:74426), C43H66N7O18P3S, charge -4, SMILES CCCCC/C=C\C/C=C\C/C=C\CCCCCCC(=O)CC(=O)SCCNC(=O)CCNC(=O)[C@H](O)C(C)(C)COP(=O)([O-])OP(=O)([O-])OC[C@H]1O[C@@H](N2C=NC3=C2N=CN=C3N)[C@H](O)[C@@H]1OP(=O)([O-])[O-]
- CO2 (MNXM13; chebi:16526), CO2, charge 0, SMILES O=C=O
- CoA (MNXM727276; chebi:57287), C21H32N7O16P3S, charge -4, SMILES CC(C)(COP(=O)([O-])OP(=O)([O-])OC[C@H]1O[C@@H](N2C=NC3=C2N=CN=C3N)[C@H](O)[C@@H]1OP(=O)([O-])[O-])[C@@H](O)C(=O)NCCC(=O)NCCS
- (8Z,11Z,14Z)-eicosatrienoyl-CoA (MNXM1104037; chebi:74264), C41H64N7O17P3S, charge -4, SMILES CCCCC/C=C\C/C=C\C/C=C\CCCCCCC(=O)SCCNC(=O)CCNC(=O)[C@H](O)C(C)(C)COP(=O)([O-])OP(=O)([O-])OC[C@H]1O[C@@H](N2C=NC3=C2N=CN=C3N)[C@H](O)[C@@H]1OP(=O)([O-])[O-]
- malonyl-CoA (MNXM1106093; chebi:57384), C24H33N7O19P3S, charge -5, SMILES CC(C)(COP(=O)([O-])OP(=O)([O-])OC[C@H]1O[C@@H](N2C=NC3=C2N=CN=C3N)[C@H](O)[C@@H]1OP(=O)([O-])[O-])[C@@H](O)C(=O)NCCC(=O)NCCSC(=O)CC(=O)[O-]
- H(+) (MNXM1; mnx:PROTON), H, charge 1, SMILES [H+]

The same reaction in each source database:
- BiGG RE3165C (RE3165): CO2 CO2 + Coenzyme A + 3-oxo-docosa-cis,cis,cis-10,13,16-trienoyl-CoA = H+ + Malonyl CoA C24H33N7O19P3S + Dihomo-gamma-linolenyl coenzyme A
- Rhea 37091: (8Z,11Z,14Z)-eicosatrienoyl-CoA + malonyl-CoA + H(+) = 3-oxo-(10Z,13Z,16Z)-docosatrienoyl-CoA + CO2 + CoA
- VMH RE3165C: h + dihomo-gamma-linolenyl coenzyme A + Malonyl-CoA => Carbon dioxide + Coenzyme A + 3-oxo-docosa-cis,cis,cis-10,13,16-trienoyl-CoA
- VMH RE3165R: h + Malonyl-CoA + dihomo-gamma-linolenyl coenzyme A => Carbon dioxide + Coenzyme A + 3-oxo-docosa-cis,cis,cis-10,13,16-trienoyl-CoA
